Ortholog: two-component system, NarL family, sensor histidine kinase NreB
KEGG ortholog K07683
Symbol: nreB
EC: 2.7.13.3

Pathways:
* Two-component system (map02020)

Functional classification:
* KEGG Orthology (KO) > Brite Hierarchies > Protein families: metabolism > Protein kinases
* KEGG Orthology (KO) > Brite Hierarchies > Protein families: signaling and cellular processes > Two-component system
* Enzymes > 2. Transferases > 2.7  Transferring phosphorus-containing groups > 2.7.13  Protein-histidine kinases > 2.7.13.3  histidine kinase
* Protein kinases > Histidine kinases > NarL family
* Two-component system > NarL family > NreB-NreC (dissimilatory nitrate/nitrite reduction)

Cross-references:
* COG: COG4585
* GO: 0000155

References:
* Fedtke I et al. The nitrate reductase and nitrite reductase operons and the narT gene of Staphylococcus carnosus are positively controlled by the novel two-component system NreBC. J Bacteriol 184:6624-34 (2002) doi:10.1128/JB.184.23.6624-6634.2002
